Reaction: Acetyl-CoA + Decanoyl-CoA <-> Coenzyme A + 3-Oxododecanoyl-CoA (SABIO-RK)

Helianthus annuus: acetyl-CoA C-acyltransferase (EC 2.3.1.16), Q6W6X6. Source: Glyoxysomal acetoacetyl-CoA thiolase and 3-oxoacyl-CoA thiolase from sunflower cotyledons (PMID 11925043).
  - 3-Oxododecanoyl-CoA + Coenzyme A => Acetyl-CoA + Decanoyl-CoA; tissue cotyledon; recombinant; pH 8.9; concentration(Coenzyme A) 0.00024 M, Km(3-Oxododecanoyl-CoA) 4e-06 M